Pathway: FAD biosynthesis
Organism: Mycoplasmoides pneumoniae (strain ATCC 29342 / M129 / Subtype 1) (Mycoplasma pneumoniae)

Class: Cofactor biosynthesis

Sub-pathway: FAD from FMN
Step 1 of 1: Bifunctional riboflavin kinase/FMN adenylyltransferase, gene ribF (MPN_158), UniProt P75587, EC 2.7.1.26, 2.7.7.2
  riboflavin + ATP = FMN + ADP + H(+) [RHEA:14357]
  FMN + ATP + H(+) = FAD + diphosphate [RHEA:17237]
  Evidence for the pathway: by similarity
